Pathway figure: Proposed model for KAR trafficking in hippocampal neurons
Paper: Activity-dependent endocytic sorting of kainate receptors to recycling or degradation pathways. Stéphane Martin, et al. EMBO J. 2004 Dec 8;23(24):4749-4759. PMC535095, F8

Caption: Proposed model for KAR trafficking in hippocampal neurons. GluR6-containing KARs are internalized in response to kainate or NMDA stimulation and rapidly targeted to the early endosomal compartment. They are then differentially sorted to either a recycling (in A, under basal conditions (dashed lines) and in B, following NMDARs activation) or a degradative pathway (in A, following direct KARs activation). The NMDAR-dependent GluR6 endocytosis requires Ca2+ (B), whereas direct activation of GluR6-containing KARs occurs in the absence of extracellular Ca2+. PKC plays a key role in the KAR endocytosis since its inhibition by calphostin C almost completely abolished both NMDA- and kainate-induced GluR6 endocytosis whereas its activation using PMA leads to an increase of GluR6 internalization only when neurons are stimulated with kainate (A). The inhibition of PKA using the specific inhibitor H89 also reduces the amount of GluR6 internalized in response to NMDAR activation (B).
